Regulator: PRDM12 (PR/SET domain 12)
Species: Homo sapiens
Database: CollecTRI2
Regulator class: DNA-binding transcription factor
Content: signed links from curated resources and from text mining of abstracts (ExTRI2); counts in brackets are statements of an increase or a decrease

Activated targets (9):
- DBX1 (developing brain homeobox 1): ExTRI2; PMID 35464160
- IFI27 (interferon alpha inducible protein 27): ExTRI2; PMID 23856557
- ISL1 (ISL LIM homeobox 1): ExTRI2; PMID 30917305
- NEUROD1 (neuronal differentiation 1): ExTRI2; PMID 30917305
- NTRK1 (neurotrophic receptor tyrosine kinase 1): ExTRI2; PMID 30917309
- POMC (proopiomelanocortin): ExTRI2 (9 up, 0 down); PMID 32180559, 32213554, 34769459
- POU4F1 (POU class 4 homeobox 1): ExTRI2; PMID 30917305
- PTF1A (pancreas associated transcription factor 1a): ExTRI2; PMID 35464160
- SLC6A5 (solute carrier family 6 member 5): ExTRI2; PMID 35464160

Repressed targets (1):
- PHOX2B (paired like homeobox 2B): ExTRI2; PMID 38167468

Targets with no sign in the literature, given a positive sign by the database's default rules (3):
- NGFR (nerve growth factor receptor): ExTRI2; PMID 30917309
- FOXA1 (forkhead box A1): ExTRI2; PMID 35464160
- HIC1 (HIC ZBTB transcriptional repressor 1): ExTRI2; PMID 35464160
